Colforsin
Cricetulus griseus, Comparative Toxicogenomics Database, MeSH D005576

Effects on cell and tissue processes:
- Colforsin results in increased cAMP biosynthetic process, in CHO Cells (PMID 27429655, 29906493)
- ridaifen-B promotes the reaction [Colforsin results in increased cAMP biosynthetic process], in CHO Cells (PMID 29906493)
- 3-(2-hydroxy-4-(1,1-dimethylheptyl)phenyl)-4-(3-hydroxypropyl)cyclohexanol inhibits the reaction [[Colforsin affects cAMP metabolic process] which results in increased abundance of Cyclic AMP], in CHO Cells (PMID 16157695)
- 7'-Isothiocyanato-11-hydroxy-1',1'-dimethylheptylhexahydrocannabinol analog inhibits the reaction [[Colforsin affects cAMP metabolic process] which results in increased abundance of Cyclic AMP], in CHO Cells (PMID 16157695)
- 7'-Isothiocyanato-11-hydroxy-1',1'-dimethylheptylhexahydrocannabinol inhibits the reaction [[Colforsin affects cAMP metabolic process] which results in increased abundance of Cyclic AMP], in CHO Cells (PMID 16157695)
- Colforsin affects cAMP metabolic process, in CHO Cells (PMID 16157695)
- [Colforsin affects cAMP metabolic process] which results in increased abundance of Cyclic AMP, in CHO Cells (PMID 16157695)
- Dronabinol inhibits the reaction [[Colforsin affects cAMP metabolic process] which results in increased abundance of Cyclic AMP], in CHO Cells (PMID 16157695)
- Colforsin inhibits the reaction [IGF1 results in increased cell chemotaxis], in CHO Cells (PMID 15377280)
- [Colforsin inhibits the reaction [IGF1 results in increased cell chemotaxis]] which results in increased abundance of Cyclic AMP, in CHO Cells (PMID 15377280)
- Colforsin results in increased positive regulation of adenylate cyclase activity, in CHO Cells (PMID 29906493)
- ridaifen-B promotes the reaction [Colforsin results in increased positive regulation of adenylate cyclase activity], in CHO Cells (PMID 29906493)
- 3-(2-hydroxy-4-(1,1-dimethylheptyl)phenyl)-4-(3-hydroxypropyl)cyclohexanol inhibits the reaction [Colforsin affects regulation of membrane hyperpolarization], in CHO Cells (PMID 26398720)
- Colforsin affects regulation of membrane hyperpolarization, in CHO Cells (PMID 26398720)
- Pertussis Toxin inhibits the reaction [3-(2-hydroxy-4-(1,1-dimethylheptyl)phenyl)-4-(3-hydroxypropyl)cyclohexanol inhibits the reaction [Colforsin affects regulation of membrane hyperpolarization]], in CHO Cells (PMID 26398720)
